Enzyme: 2-haloacid dehalogenase (configuration-inverting)
EC 3.8.1.10
Class: Hydrolases > Acting on halide bonds > In carbon-halide compounds
Systematic name: (S)-2-haloacid dehalogenase (configuration-inverting)
Also called: 2-haloalkanoic acid dehalogenase; 2-haloalkanoid acid halidohydrolase; DL-2-haloacid dehalogenase; DL-2-haloacid dehalogenase (inversion of configuration); DL-2-haloacid halidohydrolase (inversion of configuration); DL-DEXi; (R,S)-2-haloacid dehalogenase (configuration-inverting)

Reaction
(1) (S)-2-haloacid + H2O = (R)-2-hydroxyacid + halide
(2) (R)-2-haloacid + H2O = (S)-2-hydroxyacid + halide

Reactions in KEGG
(S)-2-Haloacid + H2O <=> (R)-2-Hydroxyacid + Halide (R03830)
(R)-2-Haloacid + H2O <=> (S)-2-Hydroxyacid + Halide (R07308)

Substrates
(S)-2-haloacid; H2O; (R)-2-haloacid

Products
(R)-2-hydroxyacid; halide; (S)-2-hydroxyacid

Comment
Dehalogenates both (S)- and (R)-2-haloalkanoic acids to the corresponding (R)- and (S)-hydroxyalkanoic acids, respectively, with inversion of configuration at C-2. The enzyme from Pseudomonas sp. 113 acts on 2-haloalkanoic acids whose carbon chain lengths are five or less. [See also EC 3.8.1.2 (S)-2-haloacid dehalogenase, EC 3.8.1.9 (R)-2-haloacid dehalogenase and EC 3.8.1.11 2-haloacid dehalogenase (configuration-retaining)]

History
EC 3.8.1.10 created 2003

References
Motosugi K et al. Bacterial assimilation of D- and L-2-chloropropionates and occurrence of a new dehalogenase. Arch Microbiol 131:179-83 (1982) PMID:7103659
Motosugi K et al. Purification and properties of a new enzyme, DL-2-haloacid dehalogenase, from Pseudomonas sp. J Bacteriol 150:522-7 (1982) PMID:7068529
HEPPEL LA and PORTERFIELD VT. Enzymatic dehalogenation of certain brominated and chlorinated compounds. J Biol Chem 176:763-9 (1948) PMID:18889931
Kurihara T et al. Bacterial 2-haloacid dehalogenases: structures and reaction mechanisms. J Mol Catal, B Enzym 10:57-65 (2000)
Liu JQ et al. Purification and characterization of thermostable and nonthermostable 2-haloacid dehalogenases with different stereospecificities from Pseudomonas sp. strain YL. Appl Environ Microbiol 60:2389-93 (1994) PMID:8074519
Cairns SS et al. Cloning, sequencing and expression in Escherichia coli of two Rhizobium sp. genes encoding haloalkanoate dehalogenases of opposite stereospecificity. Eur J Biochem 235:744-9 (1996) PMID:8654424
Leigh JA et al. Partial purification, stereospecificity and stoichiometry of three dehalogenases from a Rhizobium species. FEMS Microbiol Lett 49:353-356 (1988)
Weightman AJ et al. Stereospecificity of 2-monochloropropionate dehalogenation by the two dehalogenases of Pseudomonas putida PP3: evidence for two different dehalogenation mechanisms. J Gen Microbiol 128:1755-62 (1982) PMID:7142958
Soda K et al. Bacterial 2-haloacid dehalogenases: Structures and catalytic properties. Pure Appl Chem 68:2097-2103 (1996)
